Palmitic Acid (part 3 of 8)
Homo sapiens, Comparative Toxicogenomics Database, MeSH D019308

- [Oleic Acid co-treated with Palmitic Acid] results in increased expression of FAS protein (PMID 36347319)
- [Palmitic Acid co-treated with Arsenic] affects the expression of FAS mRNA (PMID 33736254)
- [Palmitic Acid co-treated with Oleic Acid] results in increased expression of FAS mRNA (PMID 36905866)
- Palmitic Acid inhibits the reaction [Permethrin results in decreased expression of FAS mRNA] (PMID 30738135)
- Coptidis rhizoma extract inhibits the reaction [[Oleic Acid co-treated with Palmitic Acid] results in increased expression of FASN mRNA] (PMID 38103844)
- Diosgenin inhibits the reaction [[Oleic Acid co-treated with Palmitic Acid] results in increased expression of FASN mRNA] (PMID 39536891)
- Diosgenin inhibits the reaction [[Oleic Acid co-treated with Palmitic Acid] results in increased expression of FASN protein] (PMID 39536891)
- dorsomorphin inhibits the reaction [Huangqin-Tang inhibits the reaction [Palmitic Acid results in increased expression of FASN protein]] (PMID 37142143)
- dorsomorphin inhibits the reaction [nuciferine inhibits the reaction [Palmitic Acid results in increased expression of FASN mRNA]] (PMID 35565866)
- FASN protein affects the abundance of Palmitic Acid (PMID 39309439)
- Fenofibrate inhibits the reaction [[Fructose co-treated with Palmitic Acid] results in increased expression of FASN protein] (PMID 32730863)
- [Fructose co-treated with Palmitic Acid] results in increased expression of FASN protein (PMID 32730863)
- Huangqin-Tang inhibits the reaction [Palmitic Acid results in increased expression of FASN mRNA] (PMID 37142143)
- Huangqin-Tang inhibits the reaction [Palmitic Acid results in increased expression of FASN protein] (PMID 37142143)
- MTOR protein inhibits the reaction [Diosgenin inhibits the reaction [[Oleic Acid co-treated with Palmitic Acid] results in increased expression of FASN mRNA]] (PMID 39536891)
- MTOR protein inhibits the reaction [Diosgenin inhibits the reaction [[Oleic Acid co-treated with Palmitic Acid] results in increased expression of FASN protein]] (PMID 39536891)
- nuciferine inhibits the reaction [Palmitic Acid results in increased expression of FASN mRNA] (PMID 35565866)
- nuciferine inhibits the reaction [Palmitic Acid results in increased expression of FASN protein] (PMID 38006352)
- [Oleic Acid co-treated with Palmitic Acid] results in increased expression of FASN mRNA (PMID 38103844, 39536891)
- [Oleic Acid co-treated with Palmitic Acid] results in increased expression of FASN protein (PMID 39536891)
- [Palmitic Acid co-treated with Oleic Acid] results in decreased expression of FASN mRNA (PMID 38953992)
- MRI-1867 inhibits the reaction [[osteum co-treated with Palmitic Acid] results in increased expression of FGF2 mRNA] (PMID 31454063)
- [osteum co-treated with Palmitic Acid] results in increased expression of FGF2 mRNA (PMID 31454063)
- nuciferine inhibits the reaction [Palmitic Acid results in decreased expression of FGF21 mRNA] (PMID 30129056)
- [Palmitic Acid co-treated with Oleic Acid co-treated with TNF protein] results in increased expression of FGF21 mRNA (PMID 30547786)
- [Palmitic Acid co-treated with Oleic Acid] results in increased expression of FGF21 mRNA (PMID 30547786)
- PPARGC1A protein promotes the reaction [nuciferine inhibits the reaction [Palmitic Acid results in decreased expression of FGF21 mRNA]] (PMID 30129056)
- 3-N-1(spermine)-7, 24-dihydroxy-5-cholestane 24-sulfate inhibits the reaction [[Palmitic Acid co-treated with Oleic Acid] results in increased expression of FIS1 mRNA] (PMID 32369900)
- Fenofibrate inhibits the reaction [[Fructose co-treated with Palmitic Acid] results in increased expression of FIS1 protein] (PMID 32730863)
- [Fructose co-treated with Palmitic Acid] results in increased expression of FIS1 protein (PMID 32730863)
- [Palmitic Acid co-treated with Oleic Acid] results in increased expression of FIS1 mRNA (PMID 32369900)
- [Palmitic Acid co-treated with Oleic Acid co-treated with TNF protein] results in increased expression of FLOT1 mRNA (PMID 30547786)
- [Palmitic Acid co-treated with Oleic Acid co-treated with TNF protein] affects the expression of FOXA1 mRNA (PMID 30547786)
- [Palmitic Acid co-treated with Oleic Acid] results in increased expression of FOXA1 mRNA (PMID 30547786)
- Palmitic Acid inhibits the reaction [INS protein results in increased phosphorylation of FOXO1 protein] (PMID 38431059)
- ferric ammonium citrate promotes the reaction [Palmitic Acid results in increased expression of FTH1 protein] (PMID 32283200)
- ginkgolide B inhibits the reaction [[Palmitic Acid co-treated with Oleic Acid] results in decreased expression of FTH1 protein] (PMID 32976958)
- [Palmitic Acid co-treated with Oleic Acid] results in decreased expression of FTH1 protein (PMID 32976958)
- [Cadmium Chloride results in increased abundance of Cadmium] inhibits the reaction [Palmitic Acid results in increased expression of G6PC1 mRNA] (PMID 39296152)
- intybin inhibits the reaction [[[Palmitic Acid co-treated with Oleic Acid] results in increased abundance of Fatty Acids, Nonesterified] which results in increased expression of GBA1 mRNA] (PMID 36055749)
- [[Palmitic Acid co-treated with Oleic Acid] results in increased abundance of Fatty Acids, Nonesterified] which results in increased expression of GBA1 mRNA (PMID 36055749)
- Escin inhibits the reaction [[Palmitic Acid co-treated with Oleic Acid] results in decreased expression of GCLC protein] (PMID 36905866)
- [Palmitic Acid co-treated with Oleic Acid] results in decreased expression of GCLC protein (PMID 36905866)
- Escin inhibits the reaction [[Palmitic Acid co-treated with Oleic Acid] results in decreased expression of GCLM protein] (PMID 36905866)
- [Palmitic Acid co-treated with Oleic Acid] results in decreased expression of GCLM protein (PMID 36905866)
- [Palmitic Acid co-treated with Oleic Acid] affects the expression of GGT1 mRNA (PMID 30547786)
- [Cyclosporine co-treated with Palmitic Acid] results in increased expression of GLB1 protein (PMID 40023272)
- GLRX protein inhibits the reaction [[Palmitic Acid co-treated with Glucose] promotes the reaction [Glutathione binds to SIRT1 protein]] (PMID 24451382)
- GLRX protein inhibits the reaction [[Palmitic Acid co-treated with Glucose] results in increased oxidation of and results in decreased activity of SIRT1 protein] (PMID 24451382)
- GLS protein results in decreased oxidation of Palmitic Acid (PMID 31040181)
- [Palmitic Acid co-treated with Oleic Acid co-treated with TNF protein] affects the expression of GLUD1 mRNA (PMID 30547786)
- [Palmitic Acid co-treated with Oleic Acid] affects the expression of GLUD2 mRNA (PMID 30547786)
- [Palmitic Acid co-treated with Oleic Acid co-treated with TNF protein] affects the expression of GLUD2 mRNA (PMID 30547786)
- [Cisplatin co-treated with Palmitic Acid] results in increased expression of GPT protein (PMID 28073184)
- ginkgolide B inhibits the reaction [[Palmitic Acid co-treated with Oleic Acid] results in increased activity of GPT protein] (PMID 32976958)
- [Palmitic Acid co-treated with Oleic Acid] results in increased activity of GPT protein (PMID 32976958)
- [Palmitic Acid co-treated with Arsenic] affects the expression of GPX1 mRNA (PMID 33736254)
- Rosiglitazone inhibits the reaction [Palmitic Acid results in decreased expression of GPX1 mRNA] (PMID 18155663)
- [Cadmium Chloride results in increased abundance of Cadmium] promotes the reaction [Palmitic Acid results in decreased expression of GPX4 mRNA] (PMID 39296152)
- ginkgolide B inhibits the reaction [[Palmitic Acid co-treated with Oleic Acid] results in decreased expression of GPX4 protein] (PMID 32976958)
- NFE2L2 protein affects the reaction [[Palmitic Acid co-treated with Oleic Acid] results in decreased expression of GPX4 protein] (PMID 32976958)
- [Palmitic Acid co-treated with Oleic Acid] results in decreased expression of GPX4 protein (PMID 32976958)
- [Cadmium Chloride results in increased abundance of Cadmium] inhibits the reaction [Palmitic Acid results in decreased phosphorylation of GSK3B protein] (PMID 39296152)
- Palmitic Acid inhibits the reaction [Arsenic Trioxide results in increased phosphorylation of GSK3B protein] (PMID 30362509)
- Palmitic Acid inhibits the reaction [INS protein results in increased phosphorylation of GSK3B protein] (PMID 38431059)
- [Palmitic Acid co-treated with Arsenic] results in increased expression of GSR mRNA (PMID 33736254)
- [Palmitic Acid co-treated with Oleic Acid] affects the expression of GSTA1 mRNA (PMID 30547786)
- Palmitic Acid inhibits the reaction [Arsenic Trioxide results in decreased phosphorylation of GYS1 protein] (PMID 30362509)
- intybin inhibits the reaction [[[Palmitic Acid co-treated with Oleic Acid] results in increased abundance of Fatty Acids, Nonesterified] which results in decreased expression of HADHA mRNA] (PMID 36055749)
- intybin inhibits the reaction [[[Palmitic Acid co-treated with Oleic Acid] results in increased abundance of Fatty Acids, Nonesterified] which results in decreased expression of HADHA protein] (PMID 36055749)
- lactucin inhibits the reaction [[[Palmitic Acid co-treated with Oleic Acid] results in increased abundance of Fatty Acids, Nonesterified] which results in decreased expression of HADHA mRNA] (PMID 36055749)
- lactucin inhibits the reaction [[[Palmitic Acid co-treated with Oleic Acid] results in increased abundance of Fatty Acids, Nonesterified] which results in decreased expression of HADHA protein] (PMID 36055749)
- [[Palmitic Acid co-treated with Oleic Acid] results in increased abundance of Fatty Acids, Nonesterified] which results in decreased expression of HADHA mRNA (PMID 36055749)
- [[Palmitic Acid co-treated with Oleic Acid] results in increased abundance of Fatty Acids, Nonesterified] which results in decreased expression of HADHA protein (PMID 36055749)
- Diosgenin inhibits the reaction [[Oleic Acid co-treated with Palmitic Acid] results in increased expression of HIF1A mRNA] (PMID 39536891)
- Diosgenin inhibits the reaction [[Oleic Acid co-treated with Palmitic Acid] results in increased expression of HIF1A protein] (PMID 39536891)
- MTOR protein inhibits the reaction [Diosgenin inhibits the reaction [[Oleic Acid co-treated with Palmitic Acid] results in increased expression of HIF1A mRNA]] (PMID 39536891)
- MTOR protein inhibits the reaction [Diosgenin inhibits the reaction [[Oleic Acid co-treated with Palmitic Acid] results in increased expression of HIF1A protein]] (PMID 39536891)
- [Oleic Acid co-treated with Palmitic Acid] results in increased expression of HIF1A mRNA (PMID 39536891)
- [Oleic Acid co-treated with Palmitic Acid] results in increased expression of HIF1A protein (PMID 39536891)
- [Palmitic Acid co-treated with Oleic Acid co-treated with TNF protein] results in increased expression of HIF1A protein (PMID 30547786)
- [Palmitic Acid co-treated with Oleic Acid] results in increased expression of HIF1A protein (PMID 30547786)
- [Palmitic Acid co-treated with Oleic Acid co-treated with TNF protein] results in increased expression of HILPDA protein (PMID 30547786)
- [Palmitic Acid co-treated with Oleic Acid] results in increased expression of HILPDA protein (PMID 30547786)
- [[Cadmium Chloride results in increased abundance of Cadmium] which co-treated with Palmitic Acid] results in increased expression of HK2 protein (PMID 39296152)
- Escin inhibits the reaction [[Palmitic Acid co-treated with Oleic Acid] results in decreased expression of HMOX1 protein] (PMID 36905866)
- ginkgolide B inhibits the reaction [[Palmitic Acid co-treated with Oleic Acid] results in decreased expression of HMOX1 protein] (PMID 32976958)
- NFE2L2 protein affects the reaction [[Palmitic Acid co-treated with Oleic Acid] results in decreased expression of HMOX1 protein] (PMID 32976958)
- nuciferine inhibits the reaction [Palmitic Acid results in decreased expression of HMOX1 protein] (PMID 38006352)
- [Palmitic Acid co-treated with Oleic Acid] results in decreased expression of HMOX1 protein (PMID 32976958, 36905866)
- [Palmitic Acid co-treated with Oleic Acid] affects the expression of HNF4A mRNA (PMID 30547786)
- [Palmitic Acid co-treated with Oleic Acid co-treated with TNF protein] affects the expression of HSDL2 mRNA (PMID 30547786)
- [Palmitic Acid co-treated with Oleic Acid] results in increased expression of HSDL2 mRNA (PMID 30547786)
- [Palmitic Acid co-treated with Arsenic] affects the expression of HSPA12A mRNA (PMID 33736254)
- [Palmitic Acid co-treated with Oleic Acid] affects the expression of HSPA5 mRNA (PMID 30547786)
- [Glucose co-treated with Palmitic Acid] results in decreased expression of HSPD1 mRNA (PMID 39265716)
- geraniol inhibits the reaction [Palmitic Acid results in increased expression of ICAM1 protein] (PMID 27107694)
- [Palmitic Acid co-treated with Arsenic] results in increased expression of IL1A mRNA (PMID 33736254)
- [Palmitic Acid co-treated with Oleic Acid] affects the expression of IL1A mRNA (PMID 30547786)
- [Palmitic Acid co-treated with Oleic Acid co-treated with TNF protein] affects the expression of IL1A mRNA (PMID 30547786)
- 2-(2,6-dimethyl-4-(3-(4-(methylthio)phenyl)-3-oxo-1-propenyl)phenoxyl)-2-methylpropanoic acid affects the reaction [[osteum co-treated with Palmitic Acid co-treated with Glucose co-treated with INS protein co-treated with TNF protein co-treated with IL1B protein co-treated with TNF protein] affects the expression of SCD mRNA] (PMID 32613381)
- Bezafibrate affects the reaction [[osteum co-treated with Palmitic Acid co-treated with Glucose co-treated with INS protein co-treated with TNF protein co-treated with IL1B protein co-treated with TNF protein] affects the expression of SCD mRNA] (PMID 32613381)
- [Cadmium Chloride results in increased abundance of Cadmium] promotes the reaction [Palmitic Acid results in increased expression of IL1B mRNA] (PMID 39296152)
- Coptidis rhizoma extract inhibits the reaction [[Oleic Acid co-treated with Palmitic Acid] results in increased expression of IL1B mRNA] (PMID 38103844)
- Diosgenin inhibits the reaction [MTOR protein promotes the reaction [[Oleic Acid co-treated with Palmitic Acid] results in increased expression of IL1B protein]] (PMID 39536891)
- Diosgenin inhibits the reaction [[Oleic Acid co-treated with Palmitic Acid] results in increased expression of IL1B protein] (PMID 39536891)
- GW 506033X inhibits the reaction [Palmitic Acid results in increased expression of IL1B mRNA] (PMID 30794626)
- GW 506033X inhibits the reaction [Palmitic Acid results in increased expression of IL1B protein] (PMID 30794626)
- lanifibranor affects the reaction [[osteum co-treated with Palmitic Acid co-treated with Glucose co-treated with INS protein co-treated with TNF protein co-treated with IL1B protein co-treated with TNF protein] affects the expression of SCD mRNA] (PMID 32613381)
- MTOR protein inhibits the reaction [Diosgenin inhibits the reaction [[Oleic Acid co-treated with Palmitic Acid] results in increased expression of IL1B protein]] (PMID 39536891)
- MTOR protein promotes the reaction [[Oleic Acid co-treated with Palmitic Acid] results in increased expression of IL1B protein] (PMID 39536891)
- [Oleic Acid co-treated with Palmitic Acid] results in increased expression of IL1B mRNA (PMID 38103844)
- [Oleic Acid co-treated with Palmitic Acid] results in increased expression of IL1B protein (PMID 39536891)
- [osteum co-treated with Palmitic Acid co-treated with Glucose co-treated with INS protein co-treated with TNF protein co-treated with IL1B protein co-treated with TNF protein] affects the expression of PPARG mRNA (PMID 32613381)
- [osteum co-treated with Palmitic Acid co-treated with Glucose co-treated with INS protein co-treated with TNF protein co-treated with IL1B protein co-treated with TNF protein] affects the expression of SCD mRNA (PMID 32613381)
- [osteum co-treated with Palmitic Acid co-treated with Glucose co-treated with INS protein co-treated with TNF protein co-treated with IL1B protein co-treated with TNF protein] results in decreased expression of PPARA mRNA (PMID 32613381)
- [osteum co-treated with Palmitic Acid co-treated with Glucose co-treated with INS protein co-treated with TNF protein co-treated with IL1B protein co-treated with TNF protein] results in increased expression of NFKB1 mRNA (PMID 32613381)
- [osteum co-treated with Palmitic Acid co-treated with Glucose co-treated with INS protein co-treated with TNF protein co-treated with IL1B protein co-treated with TNF protein] results in increased expression of PPARD mRNA (PMID 32613381)
- [osteum co-treated with Palmitic Acid co-treated with Glucose co-treated with INS protein co-treated with TNF protein co-treated with IL1B protein co-treated with TNF protein] results in increased expression of RELA mRNA (PMID 32613381)
- Pioglitazone affects the reaction [[osteum co-treated with Palmitic Acid co-treated with Glucose co-treated with INS protein co-treated with TNF protein co-treated with IL1B protein co-treated with TNF protein] affects the expression of SCD mRNA] (PMID 32613381)
- (R)-2-(3-((benzoxazol-2-yl-d4 (3-(4-methoxyphenoxy-d7)propyl)amino)methyl)phenoxy) butanoic acid affects the reaction [[osteum co-treated with Palmitic Acid co-treated with Glucose co-treated with INS protein co-treated with TNF protein co-treated with IL1B protein co-treated with TNF protein] affects the expression of SCD mRNA] (PMID 32613381)
- Rosiglitazone affects the reaction [[osteum co-treated with Palmitic Acid co-treated with Glucose co-treated with INS protein co-treated with TNF protein co-treated with IL1B protein co-treated with TNF protein] affects the expression of SCD mRNA] (PMID 32613381)
- saroglitazar affects the reaction [[osteum co-treated with Palmitic Acid co-treated with Glucose co-treated with INS protein co-treated with TNF protein co-treated with IL1B protein co-treated with TNF protein] affects the expression of SCD mRNA] (PMID 32613381)
- 3,3',4,5'-tetrahydroxystilbene inhibits the reaction [Palmitic Acid results in increased secretion of IL6 protein] (PMID 25815690)
- [[Cadmium Chloride results in increased abundance of Cadmium] which co-treated with Palmitic Acid] results in increased expression of IL6 mRNA (PMID 39296152)
- Coptidis rhizoma extract inhibits the reaction [[Oleic Acid co-treated with Palmitic Acid] results in increased expression of IL6 mRNA] (PMID 38103844)
- Cyclosporine inhibits the reaction [Palmitic Acid results in increased expression of IL6 protein] (PMID 40023272)
- Huangqin-Tang inhibits the reaction [Palmitic Acid results in increased expression of IL6 mRNA] (PMID 37142143)
- Huangqin-Tang inhibits the reaction [Palmitic Acid results in increased secretion of IL6 protein] (PMID 37142143)
- [Oleic Acid co-treated with Palmitic Acid] results in increased expression of IL6 mRNA (PMID 38103844)
- [Palmitic Acid co-treated with Arsenic] affects the expression of IL6 mRNA (PMID 33736254)
- [Palmitic Acid co-treated with Thioacetamide] results in increased secretion of IL6 protein (PMID 30625377)
- tin protoporphyrin IX inhibits the reaction [3,3',4,5'-tetrahydroxystilbene inhibits the reaction [Palmitic Acid results in increased secretion of IL6 protein]] (PMID 25815690)
- 2-chloro-5-nitrobenzanilide inhibits the reaction [Rosiglitazone inhibits the reaction [Palmitic Acid results in decreased expression of INS protein]] (PMID 18155663)
- 3,3',4,5'-tetrahydroxystilbene inhibits the reaction [Palmitic Acid inhibits the reaction [INS protein results in increased phosphorylation of IRS1 protein]] (PMID 25815690)
- 3,3',4,5'-tetrahydroxystilbene inhibits the reaction [Palmitic Acid inhibits the reaction [INS protein results in increased phosphorylation of NOS3 protein]] (PMID 25815690)
- 3,3',4,5'-tetrahydroxystilbene inhibits the reaction [Palmitic Acid inhibits the reaction [INS protein results in increased uptake of Deoxyglucose]] (PMID 25815690)
- [Palmitic Acid co-treated with INS protein] affects the phosphorylation of IRS1 protein (PMID 38431059)
- Palmitic Acid inhibits the reaction [INS protein results in increased phosphorylation of IRS1 protein] (PMID 25815690)
- Palmitic Acid inhibits the reaction [INS protein results in increased phosphorylation of NOS3 protein] (PMID 25815690)
- Palmitic Acid inhibits the reaction [INS protein results in increased uptake of Deoxyglucose] (PMID 25815690)
- Rosiglitazone inhibits the reaction [Palmitic Acid results in decreased expression of INS protein] (PMID 18155663)
- tin protoporphyrin IX inhibits the reaction [3,3',4,5'-tetrahydroxystilbene inhibits the reaction [Palmitic Acid inhibits the reaction [INS protein results in increased phosphorylation of IRS1 protein]]] (PMID 25815690)
- tin protoporphyrin IX inhibits the reaction [3,3',4,5'-tetrahydroxystilbene inhibits the reaction [Palmitic Acid inhibits the reaction [INS protein results in increased phosphorylation of NOS3 protein]]] (PMID 25815690)
- tin protoporphyrin IX inhibits the reaction [3,3',4,5'-tetrahydroxystilbene inhibits the reaction [Palmitic Acid inhibits the reaction [INS protein results in increased uptake of Deoxyglucose]]] (PMID 25815690)
- 4-phenylbutyric acid inhibits the reaction [Palmitic Acid inhibits the reaction [INS1 protein results in increased uptake of 2-(N-(7-nitrobenz-2-oxa-1,3-diazol-4-yl)amino)-2-deoxyglucose]] (PMID 32283200)
- bafilomycin A1 promotes the reaction [Palmitic Acid inhibits the reaction [INS1 protein results in increased uptake of 2-(N-(7-nitrobenz-2-oxa-1,3-diazol-4-yl)amino)-2-deoxyglucose]] (PMID 32283200)
- ferric ammonium citrate inhibits the reaction [Palmitic Acid inhibits the reaction [INS1 protein results in increased uptake of 2-(N-(7-nitrobenz-2-oxa-1,3-diazol-4-yl)amino)-2-deoxyglucose]] (PMID 32283200)
- NCOA4 protein affects the reaction [Palmitic Acid inhibits the reaction [INS1 protein results in increased uptake of 2-(N-(7-nitrobenz-2-oxa-1,3-diazol-4-yl)amino)-2-deoxyglucose]] (PMID 32283200)
- NCOA4 protein inhibits the reaction [Palmitic Acid inhibits the reaction [INS1 protein results in increased uptake of 2-(N-(7-nitrobenz-2-oxa-1,3-diazol-4-yl)amino)-2-deoxyglucose]] (PMID 32283200)
- Palmitic Acid inhibits the reaction [INS1 protein results in increased uptake of 2-(N-(7-nitrobenz-2-oxa-1,3-diazol-4-yl)amino)-2-deoxyglucose] (PMID 32283200)
- Sirolimus inhibits the reaction [Palmitic Acid inhibits the reaction [INS1 protein results in increased uptake of 2-(N-(7-nitrobenz-2-oxa-1,3-diazol-4-yl)amino)-2-deoxyglucose]] (PMID 32283200)
- STF 083010 inhibits the reaction [Palmitic Acid inhibits the reaction [INS1 protein results in increased uptake of 2-(N-(7-nitrobenz-2-oxa-1,3-diazol-4-yl)amino)-2-deoxyglucose]] (PMID 32283200)
- Thapsigargin inhibits the reaction [ferric ammonium citrate inhibits the reaction [Palmitic Acid inhibits the reaction [INS1 protein results in increased uptake of 2-(N-(7-nitrobenz-2-oxa-1,3-diazol-4-yl)amino)-2-deoxyglucose]]] (PMID 32283200)
- Thapsigargin inhibits the reaction [NCOA4 protein inhibits the reaction [Palmitic Acid inhibits the reaction [INS1 protein results in increased uptake of 2-(N-(7-nitrobenz-2-oxa-1,3-diazol-4-yl)amino)-2-deoxyglucose]]] (PMID 32283200)
- [Palmitic Acid co-treated with Arsenic] results in increased expression of INSR mRNA (PMID 33736254)
- [Cadmium Chloride results in increased abundance of Cadmium] inhibits the reaction [Palmitic Acid results in increased phosphorylation of IRS1 protein] (PMID 39296152)
- Palmitic Acid inhibits the reaction [Arsenic Trioxide results in increased phosphorylation of IRS1 protein] (PMID 30362509)
- [Palmitic Acid co-treated with Arsenic] results in increased expression of IRS2 mRNA (PMID 33736254)
- Palmitic Acid inhibits the reaction [IYD protein results in increased metabolism of Monoiodotyrosine] (PMID 33352258)
- [Palmitic Acid co-treated with Oleic Acid] affects the expression of JAK1 mRNA (PMID 30547786)
- [Palmitic Acid co-treated with Oleic Acid co-treated with TNF protein] results in increased expression of JAK1 protein (PMID 30547786)
- [Palmitic Acid co-treated with Oleic Acid] results in increased expression of JAK1 protein (PMID 30547786)
- [Palmitic Acid co-treated with Oleic Acid] affects the expression of JAK2 mRNA (PMID 30547786)
- [Palmitic Acid co-treated with Arsenic] results in increased expression of JUN mRNA (PMID 33736254)
- Escin inhibits the reaction [[Palmitic Acid co-treated with Oleic Acid] results in increased expression of KEAP1 protein] (PMID 36905866)
- [Palmitic Acid co-treated with Oleic Acid] results in increased expression of KEAP1 protein (PMID 36905866)
- [Palmitic Acid co-treated with Oleic Acid] affects the expression of LAMB1 mRNA (PMID 30547786)
- [Palmitic Acid co-treated with Oleic Acid co-treated with TNF protein] affects the expression of LAMB1 mRNA (PMID 30547786)
- [Cadmium Chloride results in increased abundance of Cadmium] promotes the reaction [Palmitic Acid results in increased expression of LDHA mRNA] (PMID 39296152)
- [[Cadmium Chloride results in increased abundance of Cadmium] which co-treated with Palmitic Acid] results in increased expression of LDHA protein (PMID 39296152)
- [Palmitic Acid co-treated with Oleic Acid co-treated with TNF protein] results in increased expression of LDLR mRNA (PMID 30547786)
- Cyclosporine inhibits the reaction [Palmitic Acid results in increased expression of LGALS3 protein] (PMID 40023272)
- dorsomorphin inhibits the reaction [nuciferine inhibits the reaction [Palmitic Acid results in decreased expression of LIPE mRNA]] (PMID 35565866)
- nuciferine inhibits the reaction [Palmitic Acid results in decreased expression of LIPE mRNA] (PMID 35565866)
- nuciferine inhibits the reaction [Palmitic Acid results in decreased expression of LIPE protein] (PMID 38006352)
- [Cyclosporine co-treated with Palmitic Acid] results in increased expression of LONP1 protein (PMID 40023272)
- Cyclosporine inhibits the reaction [Palmitic Acid results in increased lipidation of MAP1LC3A protein] (PMID 40023272)
- [Palmitic Acid co-treated with Oleic Acid] affects the expression of MAP1LC3B mRNA (PMID 30547786)
- [Palmitic Acid co-treated with Oleic Acid] results in increased lipidation of MAP1LC3B protein (PMID 36905866)
- [Palmitic Acid co-treated with Oleic Acid co-treated with TNF protein] results in increased expression of MAP3K8 mRNA (PMID 30547786)
- [Palmitic Acid co-treated with Oleic Acid co-treated with TNF protein] results in increased expression of MAP4K4 mRNA (PMID 30547786)
- Docosahexaenoic Acids inhibits the reaction [Palmitic Acid results in increased phosphorylation of MAPK1 protein] (PMID 24986865)
